EC 3.4.22.27: cathepsin S (BRENDA) (part 4 of 19)
Reaction: similar to cathepsin L, but with much less activity on Z-Phe-Arg-/-NHMec, and additional information activity on the Z-Val-Val-Arg-/- compound

Inhibitors (-) (continued):
- (2R)-N-[(3R)-3-cyano-1-(2-methylpropyl)pyrrolidin-3-yl]-2-(cyclohexylmethyl)-4-morpholin-4-yl-4-oxobutanamide; Homo sapiens [Bekkali 2007]
- (2R)-N-[(3R)-3-cyano-1-(2-phenylethyl)pyrrolidin-3-yl]-2-(cyclohexylmethyl)-4-morpholin-4-yl-4-oxobutanamide; Homo sapiens [Bekkali 2007]
- (2R)-N-[(3R)-3-cyano-1-(cyclopropylmethyl)pyrrolidin-3-yl]-2-(cyclohexylmethyl)-4-morpholin-4-yl-4-oxobutanamide; Homo sapiens [Bekkali 2007]
- (2R)-N-[(3R)-3-cyano-1-(propan-2-yl)pyrrolidin-3-yl]-2-(cyclohexylmethyl)-4-(morpholin-4-yl)-4-oxobutanamide; Homo sapiens [Wiener 2010c]
- (2R)-N-[(3R)-3-cyano-1-cycloheptylpyrrolidin-3-yl]-2-(cyclohexylmethyl)-4-(morpholin-4-yl)-4-oxobutanamide; Homo sapiens [Wiener 2010c]
- (2R)-N-[(3R)-3-cyano-1-cycloheptylpyrrolidin-3-yl]-2-(cyclohexylmethyl)-4-morpholin-4-yl-4-oxobutanamide; Homo sapiens [Bekkali 2007]
- (2R)-N-[(3R)-3-cyano-1-cyclohexylpyrrolidin-3-yl]-2-(2,3-dihydro-1H-inden-2-ylmethyl)-4-(morpholin-4-yl)-4-oxobutanamide; Homo sapiens [Wiener 2010c]
- (2R)-N-[(3R)-3-cyano-1-cyclohexylpyrrolidin-3-yl]-2-(2,3-dihydro-1H-inden-2-ylmethyl)-4-morpholin-4-yl-4-oxobutanamide; Homo sapiens [Bekkali 2007]
- (2R)-N-[(3R)-3-cyano-1-cyclohexylpyrrolidin-3-yl]-2-(cyclohexylmethyl)-4-(morpholin-4-yl)-4-oxobutanamide; Homo sapiens [Wiener 2010c]
- (2R)-N-[(3R)-3-cyano-1-cyclohexylpyrrolidin-3-yl]-2-(cyclohexylmethyl)-4-morpholin-4-yl-4-oxobutanamide; Homo sapiens [Bekkali 2007]
- (2R)-N-[(3R)-3-cyano-1-cyclohexylpyrrolidin-3-yl]-2-(cyclopentylmethyl)-4-morpholin-4-yl-4-oxobutanamide; Homo sapiens [Bekkali 2007]
- (2R)-N-[(3R)-3-cyano-1-cyclohexylpyrrolidin-3-yl]-2-[(1-methylcyclohexyl)methyl]-4-(morpholin-4-yl)-4-oxobutanamide; Homo sapiens [Wiener 2010c]
- (2R)-N-[(3R)-3-cyano-1-cyclohexylpyrrolidin-3-yl]-2-[(1-methylcyclohexyl)methyl]-4-morpholin-4-yl-4-oxobutanamide; Homo sapiens [Bekkali 2007]
- (2R)-N-[(3R)-3-cyano-1-cyclohexylpyrrolidin-3-yl]-2-[(4-methylcyclohexyl)methyl]-4-(morpholin-4-yl)-4-oxobutanamide; Homo sapiens [Wiener 2010c]
- (2R)-N-[(3R)-3-cyano-1-cyclohexylpyrrolidin-3-yl]-2-[(4-methylcyclohexyl)methyl]-4-morpholin-4-yl-4-oxobutanamide; Homo sapiens [Bekkali 2007]
- (2R)-N-[(3R)-3-cyano-1-cyclohexylpyrrolidin-3-yl]-4-(morpholin-4-yl)-4-oxo-2-(1,2,3,4-tetrahydronaphthalen-2-ylmethyl)butanamide; Homo sapiens [Wiener 2010c]
- (2R)-N-[(3R)-3-cyano-1-cyclohexylpyrrolidin-3-yl]-4-(morpholin-4-yl)-4-oxo-2-[(4-phenylcyclohexyl)methyl]butanamide; Homo sapiens [Wiener 2010c]
- (2R)-N-[(3R)-3-cyano-1-cyclohexylpyrrolidin-3-yl]-4-morpholin-4-yl-4-oxo-2-(1,2,3,4-tetrahydronaphthalen-2-ylmethyl)butanamide; Homo sapiens [Bekkali 2007]
- (2R)-N-[(3R)-3-cyano-1-cyclohexylpyrrolidin-3-yl]-4-morpholin-4-yl-4-oxo-2-[(4-phenylcyclohexyl)methyl]butanamide; Homo sapiens [Bekkali 2007]
- (2R)-N-[(3R)-3-cyano-1-cyclopentylpyrrolidin-3-yl]-2-(cyclohexylmethyl)-4-(morpholin-4-yl)-4-oxobutanamide; Homo sapiens [Wiener 2010c]
- (2R)-N-[(3R)-3-cyano-1-cyclopentylpyrrolidin-3-yl]-2-(cyclohexylmethyl)-4-morpholin-4-yl-4-oxobutanamide; Homo sapiens [Bekkali 2007]
- (2R)-N-[(3R)-3-cyano-1-methylpiperidin-4-yl]-2-(cyclohexylmethyl)-4-morpholin-4-yl-4-oxobutanamide; Homo sapiens [Bekkali 2007]
- (2R)-N-[(3R)-3-cyano-1-methylpyrrolidin-3-yl]-2-(cyclohexylmethyl)-4-(morpholin-4-yl)-4-oxobutanamide; Homo sapiens [Wiener 2010c]
- (2R)-N-[(3R)-3-cyano-1-methylpyrrolidin-3-yl]-2-(cyclohexylmethyl)-4-morpholin-4-yl-4-oxobutanamide; Homo sapiens [Bekkali 2007]
- (2R)-N-[(3R)-3-cyanopyrrolidin-3-yl]-2-(cyclohexylmethyl)-4-(morpholin-4-yl)-4-oxobutanamide; Homo sapiens [Wiener 2010c]
- (2R)-N-[(3R)-3-cyanopyrrolidin-3-yl]-2-(cyclohexylmethyl)-4-morpholin-4-yl-4-oxobutanamide; Homo sapiens [Bekkali 2007]
- (2R)-N-[(3S)-1-benzyl-3-cyanopyrrolidin-3-yl]-2-(cyclohexylmethyl)-4-morpholin-4-yl-4-oxobutanamide; Homo sapiens [Bekkali 2007]
- (2R)-N-[(3S)-3-cyano-1-(cyclohexylmethyl)pyrrolidin-3-yl]-2-(cyclohexylmethyl)-4-morpholin-4-yl-4-oxobutanamide; Homo sapiens [Bekkali 2007]
- (2S)-1-(4,4'-bipiperidin-1-yl)-3-[3-[4-chloro-3-[(4-chlorophenyl)ethynyl]phenyl]-5-(methylsulfonyl)-4,5,6,7-tetrahydro-1H-pyrazolo[4,3-c]pyridin-1-yl]propan-2-ol; Homo sapiens [Ameriks 2009b]
- (2S)-1-[3-[3-[[2-(4-fluoropiperidin-1-yl)ethyl]sulfanyl]-4-(trifluoromethyl)phenyl]-1-[(2S)-2-hydroxy-3-(piperidin-1-yl)propyl]-1,4,6,7-tetrahydro-5H-pyrazolo[4,3-c]pyridin-5-yl]-2-hydroxypropan-1-one; Homo sapiens [Wiener 2010a]
- (2S)-1-[3-[3-[[2-(4-fluoropiperidin-1-yl)ethyl]sulfanyl]-4-(trifluoromethyl)phenyl]-5-(methylsulfonyl)-4,5,6,7-tetrahydro-1H-pyrazolo[4,3-c]pyridin-1-yl]-3-(piperidin-1-yl)propan-2-ol; Homo sapiens [Wiener 2010a]
- (2S)-1-[3-[3-[[2-(4-fluoropiperidin-1-yl)ethyl]sulfanyl]-4-(trifluoromethyl)phenyl]-5-(propan-2-ylsulfonyl)-4,5,6,7-tetrahydro-1H-pyrazolo[4,3-c]pyridin-1-yl]-3-(piperidin-1-yl)propan-2-ol; Homo sapiens [Wiener 2010a]
- (2S)-1-[3-[3-[[2-(4-fluoropiperidin-1-yl)ethyl]sulfanyl]-4-(trifluoromethyl)phenyl]-5-(propylsulfonyl)-4,5,6,7-tetrahydro-1H-pyrazolo[4,3-c]pyridin-1-yl]-3-(piperidin-1-yl)propan-2-ol; Homo sapiens [Wiener 2010a]
- (2S)-1-[3-[4-chloro-3-[(4-chlorophenyl)ethynyl]phenyl]-5-(methylsulfonyl)-4,5,6,7-tetrahydro-1H-pyrazolo[4,3-c]pyridin-1-yl]-3-(1'-methyl-4,4'-bipiperidin-1-yl)propan-2-ol; Homo sapiens [Ameriks 2009b]
- (2S)-2-(4-chlorophenyl)-N-[(1S)-2-methyl-1-([[4-(trifluoromethoxy)phenyl]amino]methyl)propyl]-4-morpholin-4-yl-4-oxobutanamide; Homo sapiens [Chatterjee 2007]
- (2S)-2-(4-fluorophenyl)-N-[(1S)-2-methyl-1-([[4-(trifluoromethoxy)phenyl]amino]methyl)propyl]-4-morpholin-4-yl-4-oxobutanamide; Homo sapiens [Chatterjee 2007]
- (2S)-2-(4-methoxyphenyl)-N-[(1S)-2-methyl-1-([[4-(trifluoromethoxy)phenyl]amino]methyl)propyl]-4-morpholin-4-yl-4-oxobutanamide; Homo sapiens [Chatterjee 2007]
- (2S)-2-(4-methylphenyl)-N-[(1S)-2-methyl-1-([[4-(trifluoromethoxy)phenyl]amino]methyl)propyl]-4-morpholin-4-yl-4-oxobutanamide; Homo sapiens [Chatterjee 2007]
- (2S)-2-(cyclohexylmethyl)-N-[2-[(4-fluorophenyl)amino]ethyl]-4-morpholin-4-yl-4-oxobutanamide; Homo sapiens [Chatterjee 2007]
- (2S)-2-amino-N-[(1S)-2-(biphenyl-4-yl)-1-cyanoethyl]butanamide; Homo sapiens [Li 2009]
- (2S)-3-cyclohexyl-1-(morpholin-4-yl)-1-oxopropan-2-yl [(2S)-1-(5-fluoro-3,3-dimethyl-2,3-dihydro-1H-indol-1-yl)propan-2-yl]carbamate; Homo sapiens [Wiener 2010c]
- (2S)-4-morpholin-4-yl-4-oxo-2-phenyl-N-[(1S)-1-phenyl-2-[[4-(trifluoromethoxy)phenyl]amino]ethyl]butanamide; Homo sapiens [Chatterjee 2007]
- (2S)-4-morpholin-4-yl-4-oxo-2-phenyl-N-[(1S)-3-phenyl-1-([[4-(trifluoromethoxy)phenyl]amino]methyl)propyl]butanamide; Homo sapiens [Chatterjee 2007]
- (2S)-4-morpholin-4-yl-4-oxo-N-(2-[[4-(trifluoromethoxy)phenyl]amino]ethyl)-2-[4-(trifluoromethyl)phenyl]butanamide; Homo sapiens [Chatterjee 2007]
- (2S)-N-[(1S)-1-(cyclohexylmethyl)-2-[[(1S)-1-methyl-2-[[4-(trifluoromethoxy)phenyl]amino]ethyl]amino]-2-oxoethyl]tetrahydrofuran-2-carboxamide; Rattus norvegicus [Tully 2006c]
- (2S)-N-[(1S)-1-(cyclohexylmethyl)-2-[[(1S)-1-methyl-2-[[4-(trifluoromethoxy)phenyl]amino]ethyl]amino]-2-oxoethyl]tetrahydrofuran-2-carboxamide (IC50: 53 nM); Homo sapiens [Tully 2006a]
- (2S)-N-[(1S)-1-(cyclohexylmethyl)-2-oxo-2-[(2-[[4-(trifluoromethoxy)phenyl]amino]ethyl)amino]ethyl]tetrahydrofuran-2-carboxamide; Rattus norvegicus [Tully 2006c]
- (2S)-N-[(1S)-1-cyclopropyl-2-[[4-(trifluoromethoxy)phenyl]amino]ethyl]-4-morpholin-4-yl-4-oxo-2-[4-(trifluoromethyl)phenyl]butanamide; Homo sapiens [Chatterjee 2007]
- (2S)-N-[(1S)-1-methyl-2-[[4-(trifluoromethoxy)phenyl]amino]ethyl]-4-morpholin-4-yl-4-oxo-2-[4-(trifluoromethyl)phenyl]butanamide; Homo sapiens [Chatterjee 2007]
- (2S)-N-[(1S)-2-methyl-1-([[4-(trifluoromethoxy)phenyl]amino]methyl)propyl]-4-morpholin-4-yl-4-oxo-2-[2-(trifluoromethyl)phenyl]butanamide; Homo sapiens [Chatterjee 2007]
- (2S)-N-[(1S)-2-methyl-1-([[4-(trifluoromethoxy)phenyl]amino]methyl)propyl]-4-morpholin-4-yl-4-oxo-2-[3-(trifluoromethyl)phenyl]butanamide; Homo sapiens [Chatterjee 2007]
- (2S)-N-[(1S)-2-methyl-1-([[4-(trifluoromethoxy)phenyl]amino]methyl)propyl]-4-morpholin-4-yl-4-oxo-2-[4-(trifluoromethyl)phenyl]butanamide; Homo sapiens [Chatterjee 2007]
- (2S)-N-[(1S)-2-methyl-1-([[4-(trifluoromethoxy)phenyl]amino]methyl)propyl]-4-morpholin-4-yl-4-oxo-2-phenylbutanamide; Homo sapiens [Chatterjee 2007]
- (2S)-N-[(2S)-3-methyl-1-[[4-(trifluoromethoxy)phenyl]amino]butan-2-yl]-4-(morpholin-4-yl)-4-oxo-2-[4-(trifluoromethyl)phenyl]butanamide; Homo sapiens [Wiener 2010c]
- (2Z)-3-(4-[[5-(3,5-dimethylisoxazol-4-yl)-1,2,4-oxadiazol-3-yl]methoxy]phenyl)-2-(methylsulfonyl)prop-2-enenitrile; Homo sapiens [Markt 2008]
- (3-[4-chloro-3-[(4-chlorophenyl)ethynyl]phenyl]-1-[3-(morpholin-4-yl)propyl]-1,4,6,7-tetrahydro-5H-pyrazolo[4,3-c]pyridin-5-yl)(furan-2-yl)methanone; Homo sapiens [Ameriks 2009a]
- (3-[4-chloro-3-[(4-chlorophenyl)ethynyl]phenyl]-1-[3-(morpholin-4-yl)propyl]-1,4,6,7-tetrahydro-5H-pyrazolo[4,3-c]pyridin-5-yl)(pyridin-2-yl)methanone; Homo sapiens [Ameriks 2009a]
- (3-[4-chloro-3-[(4-chlorophenyl)ethynyl]phenyl]-1-[3-(morpholin-4-yl)propyl]-1,4,6,7-tetrahydro-5H-pyrazolo[4,3-c]pyridin-5-yl)(tetrahydrofuran-2-yl)methanone; Homo sapiens [Ameriks 2009a]
- (3-[[2-cyano-7-(2-cyclohexylethyl)-7H-pyrrolo[2,3-d]pyrimidine-6-yl]methoxy]phenyl)acetic acid (pyrrolopyrimidine inhibitor by modification of the P3 moieties); Homo sapiens [Irie 2008a]
- (3R)-3-(cyclohexylmethyl)-N-[2-[(4-fluorophenyl)amino]ethyl]-4-morpholin-4-yl-4-oxobutanamide; Homo sapiens [Chatterjee 2007]
- (3R)-tetrahydrofuran-3-yl [(1S)-1-(cyclohexylmethyl)-2-[[(1S)-1-methyl-2-[[4-(trifluoromethoxy)phenyl]amino]ethyl]amino]-2-oxoethyl]carbamate (IC50: 42 nM); Homo sapiens [Tully 2006a]
- (3S)-3-(cyclohexylmethyl)-N-[2-[(4-fluorophenyl)amino]ethyl]-4-morpholin-4-yl-4-oxobutanamide; Homo sapiens [Chatterjee 2007]
- (3S)-3-[(N-1,3-benzoxazol-2-yl-3-cyclohexyl-L-alanyl)amino]-4-(5-fluoro-2,3-dihydro-1H-indol-1-yl)butanoic acid (IC50: 12 nM); Homo sapiens [Tully 2006a]
- (3S)-3-[[N-(6-chloro-1,3-benzoxazol-2-yl)-3-cyclohexyl-L-alanyl]amino]-4-(5-fluoro-2,3-dihydro-1H-indol-1-yl)butanoic acid; Homo sapiens [Wiener 2010c]
- (3S)-3-[[N-(6-chloro-1,3-benzoxazol-2-yl)-3-cyclohexyl-L-alanyl]amino]-4-(5-fluoro-2,3-dihydro-1H-indol-1-yl)butanoic acid (IC50: 27 nM); Homo sapiens [Tully 2006a]
- (3S)-N-[2-(1H-indol-3-yl)ethyl]-3-[[(4-methylphenyl)sulfonyl]amino]-2-oxo-4-phenylbutanamide; Homo sapiens [Markt 2008]
- (3S)-tetrahydrofuran-3-yl [(1S)-1-(cyclohexylmethyl)-2-[[(1S)-1-methyl-2-[[4-(trifluoromethoxy)phenyl]amino]ethyl]amino]-2-oxoethyl]carbamate (IC50: 49 nM); Homo sapiens [Tully 2006a]
- (4R)-1-acetyl-N-[(2R)-1-(1,3-benzoxazol-2-yl)-1-oxobutan-2-yl]-4-(phenylsulfonyl)-L-prolinamide; Homo sapiens [Kim. M.; Jeon. J.; Song. J.; Suh. K.H.; Kim. Y.H.; Min. K.H.; Lee. K.O. 2013]
- (4R)-1-acetyl-N-[(2S)-1-(1,3-benzoxazol-2-yl)-1-oxobutan-2-yl]-4-(phenylsulfonyl)-L-prolinamide; Homo sapiens [Kim. M.; Jeon. J.; Song. J.; Suh. K.H.; Kim. Y.H.; Min. K.H.; Lee. K.O. 2013]
- (4R)-1-acetyl-N-[1-(1,3-benzoxazol-2-yl)-1-oxo-3-phenylpropan-2-yl]-4-(phenylsulfonyl)-L-prolinamide; Homo sapiens [Kim. M.; Jeon. J.; Song. J.; Suh. K.H.; Kim. Y.H.; Min. K.H.; Lee. K.O. 2013]
- (4R)-1-acetyl-N-[1-(1,3-benzoxazol-2-yl)-1-oxobutan-2-yl]-4-(ethylsulfonyl)-L-prolinamide; Homo sapiens [Kim. M.; Jeon. J.; Song. J.; Suh. K.H.; Kim. Y.H.; Min. K.H.; Lee. K.O. 2013]
- (4R)-1-acetyl-N-[1-(1,3-benzoxazol-2-yl)-1-oxobutan-2-yl]-4-(phenylsulfanyl)-L-prolinamide; Homo sapiens [Kim. M.; Jeon. J.; Song. J.; Suh. K.H.; Kim. Y.H.; Min. K.H.; Lee. K.O. 2013]
- (4R)-1-acetyl-N-[1-(1,3-benzoxazol-2-yl)-1-oxobutan-2-yl]-4-(phenylsulfinyl)-L-prolinamide; Homo sapiens [Kim. M.; Jeon. J.; Song. J.; Suh. K.H.; Kim. Y.H.; Min. K.H.; Lee. K.O. 2013]
- (4R)-1-acetyl-N-[1-(1,3-benzoxazol-2-yl)-1-oxobutan-2-yl]-4-(phenylsulfonyl)-L-prolinamide; Homo sapiens [Kim. M.; Jeon. J.; Song. J.; Suh. K.H.; Kim. Y.H.; Min. K.H.; Lee. K.O. 2013]
- (4R)-1-acetyl-N-[1-(1,3-benzoxazol-2-yl)-1-oxobutan-2-yl]-4-[(2-chlorophenyl)sulfonyl]-L-prolinamide; Homo sapiens [Kim. M.; Jeon. J.; Song. J.; Suh. K.H.; Kim. Y.H.; Min. K.H.; Lee. K.O. 2013]
- (4R)-1-acetyl-N-[1-(1,3-benzoxazol-2-yl)-1-oxobutan-2-yl]-4-[(4-fluorophenyl)sulfonyl]-L-prolinamide; Homo sapiens [Kim. M.; Jeon. J.; Song. J.; Suh. K.H.; Kim. Y.H.; Min. K.H.; Lee. K.O. 2013]
- (4R)-1-acetyl-N-[1-(1,3-benzoxazol-2-yl)-1-oxobutan-2-yl]-4-[[4-(1H-pyrazol-1-yl)phenyl]sulfonyl]-L-prolinamide; Homo sapiens [Kim. M.; Jeon. J.; Song. J.; Suh. K.H.; Kim. Y.H.; Min. K.H.; Lee. K.O. 2013]
- (4R)-1-acetyl-N-[1-(1,3-benzoxazol-2-yl)-1-oxobutan-2-yl]-4-phenoxy-L-prolinamide; Homo sapiens [Kim. M.; Jeon. J.; Song. J.; Suh. K.H.; Kim. Y.H.; Min. K.H.; Lee. K.O. 2013]
- (4R)-1-acetyl-N-[1-(1,3-benzoxazol-2-yl)-1-oxopropan-2-yl]-4-(phenylsulfonyl)-L-prolinamide; Homo sapiens [Kim. M.; Jeon. J.; Song. J.; Suh. K.H.; Kim. Y.H.; Min. K.H.; Lee. K.O. 2013]
- (4R)-1-acetyl-N-[1-(1,3-benzoxazol-2-yl)-3-methyl-1-oxobutan-2-yl]-4-(phenylsulfonyl)-L-prolinamide; Homo sapiens [Kim. M.; Jeon. J.; Song. J.; Suh. K.H.; Kim. Y.H.; Min. K.H.; Lee. K.O. 2013]
- (4R)-N-[1-(1,3-benzoxazol-2-yl)-1-oxobutan-2-yl]-1-(2-methylpropanoyl)-4-(phenylsulfonyl)-L-prolinamide; Homo sapiens [Kim. M.; Jeon. J.; Song. J.; Suh. K.H.; Kim. Y.H.; Min. K.H.; Lee. K.O. 2013]
- (4R)-N-[1-(1,3-benzoxazol-2-yl)-1-oxobutan-2-yl]-1-(2-oxopropyl)-4-(phenylsulfonyl)-L-prolinamide; Homo sapiens [Kim. M.; Jeon. J.; Song. J.; Suh. K.H.; Kim. Y.H.; Min. K.H.; Lee. K.O. 2013]
- (4R)-N-[1-(1,3-benzoxazol-2-yl)-1-oxobutan-2-yl]-1-(3-chlorobenzoyl)-4-(phenylsulfonyl)-L-prolinamide; Homo sapiens [Kim. M.; Jeon. J.; Song. J.; Suh. K.H.; Kim. Y.H.; Min. K.H.; Lee. K.O. 2013]
- (4R)-N-[1-(1,3-benzoxazol-2-yl)-1-oxobutan-2-yl]-1-(3-methoxypropanoyl)-4-(phenylsulfonyl)-L-prolinamide; Homo sapiens [Kim. M.; Jeon. J.; Song. J.; Suh. K.H.; Kim. Y.H.; Min. K.H.; Lee. K.O. 2013]
- (4R)-N-[1-(1,3-benzoxazol-2-yl)-1-oxobutan-2-yl]-1-(4-chlorobenzoyl)-4-(phenylsulfonyl)-L-prolinamide; Homo sapiens [Kim. M.; Jeon. J.; Song. J.; Suh. K.H.; Kim. Y.H.; Min. K.H.; Lee. K.O. 2013]
- (4R)-N-[1-(1,3-benzoxazol-2-yl)-1-oxobutan-2-yl]-1-(biphenyl-4-ylcarbonyl)-4-(phenylsulfonyl)-L-prolinamide; Homo sapiens [Kim. M.; Jeon. J.; Song. J.; Suh. K.H.; Kim. Y.H.; Min. K.H.; Lee. K.O. 2013]
- (4R)-N-[1-(1,3-benzoxazol-2-yl)-1-oxobutan-2-yl]-1-(cyclohexylcarbonyl)-4-(phenylsulfonyl)-L-prolinamide; Homo sapiens [Kim. M.; Jeon. J.; Song. J.; Suh. K.H.; Kim. Y.H.; Min. K.H.; Lee. K.O. 2013]
- (4R)-N-[1-(1,3-benzoxazol-2-yl)-1-oxobutan-2-yl]-1-(methylsulfinyl)-4-(phenylsulfonyl)-L-prolinamide; Homo sapiens [Kim. M.; Jeon. J.; Song. J.; Suh. K.H.; Kim. Y.H.; Min. K.H.; Lee. K.O. 2013]
- (4R)-N-[1-(1,3-benzoxazol-2-yl)-1-oxobutan-2-yl]-1-benzoyl-4-(phenylsulfonyl)-L-prolinamide; Homo sapiens [Kim. M.; Jeon. J.; Song. J.; Suh. K.H.; Kim. Y.H.; Min. K.H.; Lee. K.O. 2013]
- (4R)-N-[1-(1,3-benzoxazol-2-yl)-1-oxobutan-2-yl]-1-phenyl-4-(phenylsulfonyl)-L-prolinamide; Homo sapiens [Kim. M.; Jeon. J.; Song. J.; Suh. K.H.; Kim. Y.H.; Min. K.H.; Lee. K.O. 2013]
- (4R)-N-[1-(1,3-benzoxazol-2-yl)-1-oxobutan-2-yl]-4-(phenylsulfonyl)-1-(pyridin-3-ylcarbonyl)-L-prolinamide; Homo sapiens [Kim. M.; Jeon. J.; Song. J.; Suh. K.H.; Kim. Y.H.; Min. K.H.; Lee. K.O. 2013]
- (4R)-N-[1-(1,3-benzoxazol-2-yl)-1-oxobutan-2-yl]-4-(phenylsulfonyl)-1-(pyridin-4-ylcarbonyl)-L-prolinamide; Homo sapiens [Kim. M.; Jeon. J.; Song. J.; Suh. K.H.; Kim. Y.H.; Min. K.H.; Lee. K.O. 2013]
- (4R)-N-[1-(1,3-benzoxazol-2-yl)-1-oxobutan-2-yl]-4-(phenylsulfonyl)-1-(pyrrolidin-1-ylcarbonyl)-L-prolinamide; Homo sapiens [Kim. M.; Jeon. J.; Song. J.; Suh. K.H.; Kim. Y.H.; Min. K.H.; Lee. K.O. 2013]
- (4R)-N-[1-(1,3-benzoxazol-2-yl)-1-oxobutan-2-yl]-4-(phenylsulfonyl)-1-(trifluoroacetyl)-L-prolinamide; Homo sapiens [Kim. M.; Jeon. J.; Song. J.; Suh. K.H.; Kim. Y.H.; Min. K.H.; Lee. K.O. 2013]
- (4R)-N-[1-(1,3-benzoxazol-2-yl)-1-oxobutan-2-yl]-4-(phenylsulfonyl)-1-propanoyl-L-prolinamide; Homo sapiens [Kim. M.; Jeon. J.; Song. J.; Suh. K.H.; Kim. Y.H.; Min. K.H.; Lee. K.O. 2013]
- (4R)-N-[1-(1,3-benzoxazol-2-yl)-1-oxobutan-2-yl]-4-(phenylsulfonyl)-L-prolinamide; Homo sapiens [Kim. M.; Jeon. J.; Song. J.; Suh. K.H.; Kim. Y.H.; Min. K.H.; Lee. K.O. 2013]
- (4R)-N-[2-(1,3-benzoxazol-2-yl)-2-oxoethyl]-1-(cyclohexylcarbonyl)-4-(phenylsulfonyl)-L-prolinamide; Homo sapiens [Kim. M.; Jeon. J.; Song. J.; Suh. K.H.; Kim. Y.H.; Min. K.H.; Lee. K.O. 2013]
- (4S)-N-(cyanomethyl)-4-methyl-2-[4'-(4-methylpiperazin-1-yl)-1,1'-biphenyl-3-yl]hexanamide (IC50 above 0.01 mM); Homo sapiens [Robichaud 2003]
- (S)-[1-[1-cyano-pyrrolidin-3(R)-ylcarbamoyl]-3-methyl-butyl]-carbamic acid benzyl ester; Homo sapiens [Rydzewski 2002]
- (S)-[1-[1-cyano-pyrrolidin-3(S)-ylcarbamoyl]-3-methyl-butyl]-carbamic acid benzyl ester; Homo sapiens [Rydzewski 2002]
- 1,1-bis(cyanomethyl)-3-[1-methyl-1-[3-(1-methylethenyl)phenyl]ethyl]urea; Homo sapiens [Markt 2008]
- 1,2-dichloro-4-([[(2R)-3-[(1-cyanocyclopropyl)amino]-3-oxo-2-[[(1S)-2,2,2-trifluoro-1-(4-fluorophenyl)ethyl]amino]propyl]sulfinyl]oxy)benzene; Homo sapiens [Gauthier 2007]
- 1,2-dichloro-4-([[(2R)-3-[(1-cyanocyclopropyl)amino]-3-oxo-2-[[(1S)-2,2,2-trifluoro-1-phenylethyl]amino]propyl]sulfinyl]oxy)benzene; Homo sapiens, Mus musculus, Rattus norvegicus [Gauthier 2007]
- 1,4-anhydro-3,5,6-trideoxy-3-([(2S)-3-(1-methylcyclopentyl)-2-[(4-[[(2,2,2-trifluoroethyl)sulfonyl]amino]benzoyl)amino]propanoyl]amino)-L-erythro-hex-2-ulose; Homo sapiens [Wiener 2010c]
- 1,4-anhydro-3,5,6-trideoxy-3-([(2S)-3-(1-methylcyclopentyl)-2-[([2-methyl-4-[(methylsulfonyl)amino]phenyl]carbonyl)amino]propanoyl]amino)-L-glycero-hex-2-ulose; Homo sapiens [Ayesa 2009]
- 1,4-anhydro-3,5,6-trideoxy-3-([(2S)-3-(1-methylcyclopentyl)-2-[([3-[(methylsulfonyl)amino]phenyl]carbonyl)amino]propanoyl]amino)-L-glycero-hex-2-ulose; Homo sapiens [Ayesa 2009]
- 1,4-anhydro-3,5,6-trideoxy-3-([(2S)-3-(1-methylcyclopentyl)-2-[([3-methyl-4-[(methylsulfonyl)amino]phenyl]carbonyl)amino]propanoyl]amino)-L-glycero-hex-2-ulose; Homo sapiens [Ayesa 2009]
- 1,4-anhydro-3,5,6-trideoxy-3-([(2S)-3-(1-methylcyclopentyl)-2-[([3-methyl-4-[(phenylsulfonyl)amino]phenyl]carbonyl)amino]propanoyl]amino)-L-glycero-hex-2-ulose; Homo sapiens [Ayesa 2009]
- 1,4-anhydro-3,5,6-trideoxy-3-([(2S)-3-(1-methylcyclopentyl)-2-[([4-[(methylsulfonyl)amino]phenyl]carbonyl)amino]propanoyl]amino)-L-glycero-hex-2-ulose; Homo sapiens [Ayesa 2009]
- 1,4-anhydro-3,5,6-trideoxy-3-([(2S)-3-(1-methylcyclopentyl)-2-[([4-[(phenylsulfonyl)amino]phenyl]carbonyl)amino]propanoyl]amino)-L-glycero-hex-2-ulose; Homo sapiens [Ayesa 2009]
- 1,4-anhydro-3,5,6-trideoxy-3-([(2S)-3-(1-methylcyclopentyl)-2-[([4-[(pyridin-2-ylsulfonyl)amino]phenyl]carbonyl)amino]propanoyl]amino)-L-glycero-hex-2-ulose; Homo sapiens [Ayesa 2009]
- 1,4-anhydro-3,5,6-trideoxy-3-([(2S)-3-(1-methylcyclopentyl)-2-[([4-[(pyridin-3-ylsulfonyl)amino]phenyl]carbonyl)amino]propanoyl]amino)-L-glycero-hex-2-ulose; Homo sapiens [Ayesa 2009]
- 1,4-anhydro-3,5,6-trideoxy-3-([(2S)-3-(1-methylcyclopentyl)-2-[([4-[(pyridin-4-ylsulfonyl)amino]phenyl]carbonyl)amino]propanoyl]amino)-L-glycero-hex-2-ulose; Homo sapiens [Ayesa 2009]
- 1,4-anhydro-3,5,6-trideoxy-3-([(2S)-3-(1-methylcyclopentyl)-2-[([4-[(thiophen-2-ylsulfonyl)amino]phenyl]carbonyl)amino]propanoyl]amino)-L-glycero-hex-2-ulose; Homo sapiens [Ayesa 2009]
- 1,4-anhydro-3,5,6-trideoxy-3-([(2S)-3-(1-methylcyclopentyl)-2-[([4-[methyl(methylsulfonyl)amino]phenyl]carbonyl)amino]propanoyl]amino)-L-glycero-hex-2-ulose; Homo sapiens [Ayesa 2009]
- 1,4-anhydro-3,5,6-trideoxy-3-([(2S)-3-(1-methylcyclopentyl)-2-[([6-[(methylsulfonyl)amino]pyridin-3-yl]carbonyl)amino]propanoyl]amino)-L-glycero-hex-2-ulose; Homo sapiens [Ayesa 2009]
- 1,4-anhydro-3,5,6-trideoxy-3-([(2S)-3-(1-methylcyclopentyl)-2-[([6-[(phenylsulfonyl)amino]pyridin-3-yl]carbonyl)amino]propanoyl]amino)-L-glycero-hex-2-ulose; Homo sapiens [Ayesa 2009]
- 1,4-anhydro-3,5,6-trideoxy-3-[[(2S)-2-([4-[(ethylsulfonyl)amino]benzoyl]amino)-3-(1-methylcyclopentyl)propanoyl]amino]-L-erythro-hex-2-ulose; Homo sapiens [Wiener 2010c]
- 1,4-anhydro-3,5,6-trideoxy-3-[[(2S)-2-([[4-([[(dimethylamino)methyl]sulfonyl]amino)phenyl]carbonyl]amino)-3-(1-methylcyclopentyl)propanoyl]amino]-L-glycero-hex-2-ulose; Homo sapiens [Ayesa 2009]
- 1,4-anhydro-3,5,6-trideoxy-3-[[(2S)-2-[(4-[[(2,4-dimethyl-1,3-thiazol-5-yl)sulfonyl]amino]benzoyl)amino]-3-(1-methylcyclopentyl)propanoyl]amino]-L-erythro-hex-2-ulose ammoniate (1:1); Homo sapiens [Wiener 2010c]
- 1,4-anhydro-3,5,6-trideoxy-3-[[(2S)-2-[(4-[[(3-fluorophenyl)sulfonyl]amino]benzoyl)amino]-3-(1-methylcyclopentyl)propanoyl]amino]-L-erythro-hex-2-ulose; Homo sapiens [Wiener 2010c]
- 1,4-anhydro-3,5,6-trideoxy-3-[[(2S)-2-[(4-[[(3-methoxyphenyl)sulfonyl]amino]benzoyl)amino]-3-(1-methylcyclopentyl)propanoyl]amino]-L-erythro-hex-2-ulose; Homo sapiens [Wiener 2010c]
- 1,4-anhydro-3,5,6-trideoxy-3-[[(2S)-2-[([2-methoxy-4-[(methylsulfonyl)amino]phenyl]carbonyl)amino]-3-(1-methylcyclopentyl)propanoyl]amino]-L-glycero-hex-2-ulose; Homo sapiens [Ayesa 2009]
- 1,4-anhydro-3,5,6-trideoxy-3-[[(2S)-2-[([3-fluoro-4-[(methylsulfonyl)amino]phenyl]carbonyl)amino]-3-(1-methylcyclopentyl)propanoyl]amino]-L-glycero-hex-2-ulose; Homo sapiens [Ayesa 2009]
- 1,4-anhydro-3,5,6-trideoxy-3-[[(2S)-2-[([3-methoxy-4-[(methylsulfonyl)amino]phenyl]carbonyl)amino]-3-(1-methylcyclopentyl)propanoyl]amino]-L-glycero-hex-2-ulose; Homo sapiens [Ayesa 2009]
- 1,4-anhydro-3,5,6-trideoxy-3-[[(2S)-2-[([4-[(ethylsulfonyl)amino]phenyl]carbonyl)amino]-3-(1-methylcyclopentyl)propanoyl]amino]-L-glycero-hex-2-ulose; Homo sapiens [Ayesa 2009]
- 1,4-anhydro-3,5,6-trideoxy-3-[[(2S)-2-[[(4-[[(2,4-dimethyl-1,3-thiazol-5-yl)sulfonyl]amino]phenyl)carbonyl]amino]-3-(1-methylcyclopentyl)propanoyl]amino]-L-glycero-hex-2-ulose; Homo sapiens [Ayesa 2009]
- 1,4-anhydro-3,5,6-trideoxy-3-[[(2S)-2-[[(4-[[(2-fluorophenyl)sulfonyl]amino]phenyl)carbonyl]amino]-3-(1-methylcyclopentyl)propanoyl]amino]-L-glycero-hex-2-ulose; Homo sapiens [Ayesa 2009]
- 1,4-anhydro-3,5,6-trideoxy-3-[[(2S)-2-[[(4-[[(3-fluorophenyl)sulfonyl]amino]phenyl)carbonyl]amino]-3-(1-methylcyclopentyl)propanoyl]amino]-L-glycero-hex-2-ulose; Homo sapiens [Ayesa 2009]
- 1,4-anhydro-3,5,6-trideoxy-3-[[(2S)-2-[[(4-[[(3-methoxyphenyl)sulfonyl]amino]phenyl)carbonyl]amino]-3-(1-methylcyclopentyl)propanoyl]amino]-L-glycero-hex-2-ulose; Homo sapiens [Ayesa 2009]
- 1,4-anhydro-3,5,6-trideoxy-3-[[(2S)-2-[[(4-[[(4-fluorophenyl)sulfonyl]amino]phenyl)carbonyl]amino]-3-(1-methylcyclopentyl)propanoyl]amino]-L-glycero-hex-2-ulose; Homo sapiens [Ayesa 2009]
- 1,4-anhydro-3,5,6-trideoxy-3-[[(2S)-2-[[(4-[[(4-methoxyphenyl)sulfonyl]amino]phenyl)carbonyl]amino]-3-(1-methylcyclopentyl)propanoyl]amino]-L-glycero-hex-2-ulose; Homo sapiens [Ayesa 2009]
- 1,4-anhydro-3,5,6-trideoxy-3-[[(2S)-3-(1-methylcyclopentyl)-2-([3-[(methylsulfonyl)amino]benzoyl]amino)propanoyl]amino]-L-erythro-hex-2-ulose; Homo sapiens [Wiener 2010c]
- 1,4-anhydro-3,5,6-trideoxy-3-[[(2S)-3-(1-methylcyclopentyl)-2-([4-[(methylsulfonyl)amino]benzoyl]amino)propanoyl]amino]-L-erythro-hex-2-ulose; Homo sapiens [Wiener 2010c]
- 1,4-anhydro-3,5,6-trideoxy-3-[[(2S)-3-(1-methylcyclopentyl)-2-([4-[(phenylsulfonyl)amino]benzoyl]amino)propanoyl]amino]-L-erythro-hex-2-ulose; Homo sapiens [Wiener 2010c]
- 1,4-anhydro-3,5,6-trideoxy-3-[[(2S)-3-(1-methylcyclopentyl)-2-([4-[(pyridin-4-ylsulfonyl)amino]benzoyl]amino)propanoyl]amino]-L-erythro-hex-2-ulose; Homo sapiens [Wiener 2010c]
- 1,4-anhydro-3,5,6-trideoxy-3-[[(2S)-3-(1-methylcyclopentyl)-2-([[4-([[4-(1-methylethyl)-1,3-thiazol-2-yl]sulfonyl]amino)phenyl]carbonyl]amino)propanoyl]amino]-L-glycero-hex-2-ulose; Homo sapiens [Ayesa 2009]
- 1,4-anhydro-3,5,6-trideoxy-3-[[(2S)-3-(1-methylcyclopentyl)-2-([[4-(methylsulfamoyl)phenyl]carbonyl]amino)propanoyl]amino]-L-glycero-hex-2-ulose; Homo sapiens [Ayesa 2009]
- 1,4-anhydro-3,5,6-trideoxy-3-[[(2S)-3-(1-methylcyclopentyl)-2-[[(4-[[(1-methyl-1H-imidazol-2-yl)sulfonyl]amino]phenyl)carbonyl]amino]propanoyl]amino]-L-glycero-hex-2-ulose; Homo sapiens [Ayesa 2009]
- 1,4-anhydro-3,5,6-trideoxy-3-[[(2S)-3-(1-methylcyclopentyl)-2-[[(4-[[(1-methylethyl)sulfonyl]amino]phenyl)carbonyl]amino]propanoyl]amino]-L-glycero-hex-2-ulose; Homo sapiens [Ayesa 2009]
- 1,4-anhydro-3,5,6-trideoxy-3-[[(2S)-3-(1-methylcyclopentyl)-2-[[(4-[[(2,2,2-trifluoroethyl)sulfonyl]amino]phenyl)carbonyl]amino]propanoyl]amino]-L-glycero-hex-2-ulose; Homo sapiens [Ayesa 2009]
- 1,4-anhydro-3,5,6-trideoxy-3-[[(2S)-3-(1-methylcyclopentyl)-2-[[(4-[[(2-methylphenyl)sulfonyl]amino]phenyl)carbonyl]amino]propanoyl]amino]-L-glycero-hex-2-ulose; Homo sapiens [Ayesa 2009]
- 1,4-anhydro-3,5,6-trideoxy-3-[[(2S)-3-(1-methylcyclopentyl)-2-[[(4-[[(4-methyl-1,3-thiazol-2-yl)sulfonyl]amino]phenyl)carbonyl]amino]propanoyl]amino]-L-glycero-hex-2-ulose; Homo sapiens [Ayesa 2009]
- 1,4-anhydro-3,5,6-trideoxy-3-[[(2S)-3-(1-methylcyclopentyl)-2-[[(4-[[(4-methylpyridin-3-yl)sulfonyl]amino]phenyl)carbonyl]amino]propanoyl]amino]-L-glycero-hex-2-ulose; Homo sapiens [Ayesa 2009]
- 1,4-anhydro-3,5,6-trideoxy-3-[[(2S)-3-(1-methylcyclopentyl)-2-[[(4-[[(5-methyl-1,3-thiazol-2-yl)sulfonyl]amino]phenyl)carbonyl]amino]propanoyl]amino]-L-glycero-hex-2-ulose; Homo sapiens [Ayesa 2009]
- 1,4-anhydro-3,5,6-trideoxy-3-[[(2S)-3-(1-methylcyclopentyl)-2-[[(4-sulfamoylphenyl)carbonyl]amino]propanoyl]amino]-L-glycero-hex-2-ulose; Homo sapiens [Ayesa 2009]
- 1,4-anhydro-3,5,6-trideoxy-3-[[(2S)-3-(1-methylcyclopentyl)-2-[[4-(methylsulfamoyl)benzoyl]amino]propanoyl]amino]-L-erythro-hex-2-ulose; Homo sapiens [Wiener 2010c]
- 1,4-anhydro-3,5,6-trideoxy-3-[[4-methyl-N-(thiophen-3-ylcarbonyl)-L-leucyl]amino]-L-erythro-hex-2-ulose; Homo sapiens [Wiener 2010c]
- 1,4-anhydro-3,5,6-trideoxy-3-[[4-methyl-N-(thiophen-3-ylcarbonyl)-L-leucyl]amino]-L-glycero-hex-2-ulose; Homo sapiens [Ayesa 2009]
- 1,4-anhydro-3-[[(2S)-2-([4-[(cyclohexylsulfonyl)amino]benzoyl]amino)-3-(1-methylcyclopentyl)propanoyl]amino]-3,5,6-trideoxy-L-erythro-hex-2-ulose; Homo sapiens [Wiener 2010c]
- 1,4-anhydro-3-[[(2S)-2-([4-[(cyclopropylsulfonyl)amino]benzoyl]amino)-3-(1-methylcyclopentyl)propanoyl]amino]-3,5,6-trideoxy-L-erythro-hex-2-ulose; Homo sapiens [Wiener 2010c]
- 1,4-anhydro-3-[[(2S)-2-[([3-chloro-4-[(methylsulfonyl)amino]phenyl]carbonyl)amino]-3-(1-methylcyclopentyl)propanoyl]amino]-3,5,6-trideoxy-L-glycero-hex-2-ulose; Homo sapiens [Ayesa 2009]
- 1,4-anhydro-3-[[(2S)-2-[([3-chloro-4-[(phenylsulfonyl)amino]phenyl]carbonyl)amino]-3-(1-methylcyclopentyl)propanoyl]amino]-3,5,6-trideoxy-L-glycero-hex-2-ulose; Homo sapiens [Ayesa 2009]
- 1,4-anhydro-3-[[(2S)-2-[([4-[(benzylsulfonyl)amino]phenyl]carbonyl)amino]-3-(1-methylcyclopentyl)propanoyl]amino]-3,5,6-trideoxy-L-glycero-hex-2-ulose; Homo sapiens [Ayesa 2009]
- 1,4-anhydro-3-[[(2S)-2-[([4-[(butylsulfonyl)amino]phenyl]carbonyl)amino]-3-(1-methylcyclopentyl)propanoyl]amino]-3,5,6-trideoxy-L-glycero-hex-2-ulose; Homo sapiens [Ayesa 2009]
- 1,4-anhydro-3-[[(2S)-2-[([4-[(cyclopropylsulfonyl)amino]phenyl]carbonyl)amino]-3-(1-methylcyclopentyl)propanoyl]amino]-3,5,6-trideoxy-L-glycero-hex-2-ulose; Homo sapiens [Ayesa 2009]
- 1,4-anhydro-3-[[(2S)-2-[[(4-[[(2-chloropyridin-3-yl)sulfonyl]amino]phenyl)carbonyl]amino]-3-(1-methylcyclopentyl)propanoyl]amino]-3,5,6-trideoxy-L-glycero-hex-2-ulose; Homo sapiens [Ayesa 2009]
- 1,4-anhydro-3-[[(2S)-2-[[(4-[[(2-cyanophenyl)sulfonyl]amino]phenyl)carbonyl]amino]-3-(1-methylcyclopentyl)propanoyl]amino]-3,5,6-trideoxy-L-glycero-hex-2-ulose; Homo sapiens [Ayesa 2009]
- 1,4-anhydro-3-[[(2S)-2-[[(4-[[(3-cyanophenyl)sulfonyl]amino]phenyl)carbonyl]amino]-3-(1-methylcyclopentyl)propanoyl]amino]-3,5,6-trideoxy-L-glycero-hex-2-ulose; Homo sapiens [Ayesa 2009]
- 1,4-anhydro-3-[[(2S)-2-[[(4-[[(4-cyanophenyl)sulfonyl]amino]phenyl)carbonyl]amino]-3-(1-methylcyclopentyl)propanoyl]amino]-3,5,6-trideoxy-L-glycero-hex-2-ulose; Homo sapiens [Ayesa 2009]
- 1,4-anhydro-3-[[(2S)-2-[[(4-[[(cyclohexylmethyl)sulfonyl]amino]phenyl)carbonyl]amino]-3-(1-methylcyclopentyl)propanoyl]amino]-3,5,6-trideoxy-L-glycero-hex-2-ulose; Homo sapiens [Ayesa 2009]
- 1-(1'-[(2S)-3-[3-[4-chloro-3-[(4-chlorophenyl)ethynyl]phenyl]-5-(methylsulfonyl)-4,5,6,7-tetrahydro-1H-pyrazolo[4,3-c]pyridin-1-yl]-2-hydroxypropyl]-4,4'-bipiperidin-1-yl)ethanone; Homo sapiens [Ameriks 2009b]
- 1-(1-[(2R)-3-[5-acetyl-3-(4-chloro-3-methylphenyl)-4,5,6,7-tetrahydro-1H-pyrazolo[4,3-c]pyridin-1-yl]-2-hydroxypropyl]piperidin-4-yl)-6-chloro-1,3-dihydro-2H-benzimidazol-2-one (IC50: 350 nM); Homo sapiens [Gustin 2005]
- 1-(1-[(2S)-3-[5-acetyl-3-(4-chloro-3-methylphenyl)-4,5,6,7-tetrahydro-1H-pyrazolo[4,3-c]pyridin-1-yl]-2-hydroxypropyl]piperidin-4-yl)-6-chloro-1,3-dihydro-2H-benzimidazol-2-one (IC50: 190 nM); Homo sapiens [Gustin 2005]
- 1-(1-[3-[3-(3,4-dichlorophenyl)-5-(methylsulfonyl)-4,5,6,7-tetrahydro-1H-pyrazolo[4,3-c]pyridin-1-yl]propyl]piperidin-4-yl)-1,3-dihydro-2H-benzimidazol-2-one (IC50: 10 nM); Homo sapiens [Gustin 2005]
- 1-(1-[3-[3-(3,4-dichlorophenyl)-5-(methylsulfonyl)-4,5,6,7-tetrahydro-1H-pyrazolo[4,3-c]pyridin-1-yl]propyl]piperidin-4-yl)-3-methyl-1,3-dihydro-2H-benzimidazol-2-one; Homo sapiens [Wiener 2010c]
- 1-(1-[3-[3-(3,4-dichlorophenyl)-5-(methylsulfonyl)-4,5,6,7-tetrahydro-1H-pyrazolo[4,3-c]pyridin-1-yl]propyl]piperidin-4-yl)-3-methyl-1,3-dihydro-2H-benzimidazol-2-one (IC50: 50 nM); Homo sapiens [Gustin 2005]
- 1-(1-[3-[3-(4-bromophenyl)-5-(methylsulfonyl)-4,5,6,7-tetrahydro-1H-pyrazolo[4,3-c]pyridin-1-yl]-2-hydroxypropyl]piperidin-4-yl)-6-chloro-1,3-dihydro-2H-benzimidazol-2-one (IC50: 50 nM); Homo sapiens [Gustin 2005]
- 1-(1-[3-[3-(4-bromophenyl)-5-(methylsulfonyl)-4,5,6,7-tetrahydro-1H-pyrazolo[4,3-c]pyridin-1-yl]propyl]piperidin-4-yl)-1,3-dihydro-2H-benzimidazol-2-one (IC50: 50 nM); Homo sapiens [Gustin 2005]
- 1-(1-[3-[3-(4-bromophenyl)-5-(methylsulfonyl)-4,5,6,7-tetrahydro-1H-pyrazolo[4,3-c]pyridin-1-yl]propyl]piperidin-4-yl)-3-methyl-1,3-dihydro-2H-benzimidazol-2-one (IC50: 140 nM); Homo sapiens [Gustin 2005]
- 1-(1-[3-[3-(4-chloro-3-methylphenyl)-5-(methylsulfonyl)-4,5,6,7-tetrahydro-1H-pyrazolo[4,3-c]pyridin-1-yl]-2-hydroxypropyl]piperidin-4-yl)-1,3-dihydro-2H-benzimidazol-2-one (IC50: 60 nM); Homo sapiens [Gustin 2005]
- 1-(1-[3-[3-[3-[(2-hydroxyethyl)sulfanyl]-4-(trifluoromethyl)phenyl]-5-(methylsulfonyl)-4,5,6,7-tetrahydro-1H-pyrazolo[4,3-c]pyridin-1-yl]propyl]piperidin-4-yl)pyrrolidin-2-one; Homo sapiens [Lee-Dutra 2010]
- 1-(1-[3-[5-(methylsulfonyl)-3-[3-[(2-phenoxyethyl)sulfanyl]-4-(trifluoromethyl)phenyl]-4,5,6,7-tetrahydro-1H-pyrazolo[4,3-c]pyridin-1-yl]propyl]piperidin-4-yl)pyrrolidin-2-one; Homo sapiens [Lee-Dutra 2010]
- 1-(1-[3-[5-acetyl-3-(4-bromophenyl)-4,5,6,7-tetrahydro-1H-pyrazolo[4,3-c]pyridin-1-yl]-2-hydroxypropyl]piperidin-4-yl)-1,3-dihydro-2H-benzimidazol-2-one (IC50: 80 nM); Homo sapiens [Gustin 2005]
- 1-(1-[3-[5-acetyl-3-(4-bromophenyl)-4,5,6,7-tetrahydro-1H-pyrazolo[4,3-c]pyridin-1-yl]-2-hydroxypropyl]piperidin-4-yl)-5,6-dichloro-1,3-dihydro-2H-benzimidazol-2-one (IC50: 110 nM); Homo sapiens [Gustin 2005]
- 1-(1-[3-[5-acetyl-3-(4-bromophenyl)-4,5,6,7-tetrahydro-1H-pyrazolo[4,3-c]pyridin-1-yl]-2-hydroxypropyl]piperidin-4-yl)-5-methoxy-1,3-dihydro-2H-benzimidazol-2-one (IC50: 140 nM); Homo sapiens [Gustin 2005]
- 1-(1-[3-[5-acetyl-3-(4-bromophenyl)-4,5,6,7-tetrahydro-1H-pyrazolo[4,3-c]pyridin-1-yl]-2-hydroxypropyl]piperidin-4-yl)-5-methyl-1,3-dihydro-2H-benzimidazol-2-one (IC50: 90 nM); Homo sapiens [Gustin 2005]
- 1-(1-[3-[5-acetyl-3-(4-bromophenyl)-4,5,6,7-tetrahydro-1H-pyrazolo[4,3-c]pyridin-1-yl]-2-hydroxypropyl]piperidin-4-yl)-6-chloro-1,3-dihydro-2H-benzimidazol-2-one (IC50: 120 nM); Homo sapiens [Gustin 2005]
- 1-(1-[3-[5-acetyl-3-(4-bromophenyl)-4,5,6,7-tetrahydro-1H-pyrazolo[4,3-c]pyridin-1-yl]-2-hydroxypropyl]piperidin-4-yl)-7-methyl-1,3-dihydro-2H-benzimidazol-2-one (IC50: 210 nM); Homo sapiens [Gustin 2005]
- 1-(1-[3-[5-acetyl-3-(4-chloro-3-methylphenyl)-4,5,6,7-tetrahydro-1H-pyrazolo[4,3-c]pyridin-1-yl]-2-hydroxypropyl]piperidin-4-yl)-1,3-dihydro-2H-benzimidazol-2-one (IC50: 130 nM); Homo sapiens [Gustin 2005]
- 1-(1-[3-[5-acetyl-3-(4-chloro-3-methylphenyl)-4,5,6,7-tetrahydro-1H-pyrazolo[4,3-c]pyridin-1-yl]-2-hydroxypropyl]piperidin-4-yl)-3-(2,2,2-trifluoroethyl)-1,3-dihydro-2H-benzimidazol-2-one (IC50: 90 nM); Homo sapiens [Gustin 2005]
- 1-(1-[3-[5-acetyl-3-(4-chloro-3-methylphenyl)-4,5,6,7-tetrahydro-1H-pyrazolo[4,3-c]pyridin-1-yl]-2-hydroxypropyl]piperidin-4-yl)-3-butyl-1,3-dihydro-2H-benzimidazol-2-one (IC50: 140 nM); Homo sapiens [Gustin 2005]

References:
[Rydzewski 2002] Rydzewski, R.M.; Bryant, C.; Oballa, R.; Wesolowski, G.; Rodan, S.B.; Bass, K.E.; Wong, D.H. Peptidic 1-cyanopyrrolidines: synthesis and SAR of a series of potent, selective cathepsin inhibitors (2002), Bioorg. Med. Chem., 10, 3277-3284.
[Robichaud 2003] Robichaud, J.; Oballa, R.; Prasit, P.; Falgueyret, J.P.; Percival, M.D.; Wesolowski, G.; Rodan, S.B.; Kimmel, D.; Johnson, C.; Bryant, C.; Venkatraman, S.; Setti, E.; Mendonca, R.; Palmer, J.T. A novel class of nonpeptidic biaryl inhibitors of human cathepsin K (2003), J. Med. Chem., 46, 3709-3727.
[Gustin 2005] Gustin, D.J.; Sehon, C.A.; Wei, J.; Cai, H.; Meduna, S.P.; Khatuya, H.; Sun, S.; Gu, Y.; Jiang, W.; Thurmond, R.L.; Karlsson, L.; Edwards, J.P. Discovery and SAR studies of a novel series of noncovalent cathepsin S inhibitors (2005), Bioorg. Med. Chem. Lett., 15, 1687-1691.
[Tully 2006a] Tully, D.C.; Liu, H.; Alper, P.B.; Chatterjee, A.K.; Epple, R.; Roberts, M.J.; Williams, J.A.; Nguyen, K.T.; Woodmansee, D.H.; Tumanut, C.; Li, J.; Spraggon, G.; Chang, J.; Tuntland, T.; Harris, J.L.; Karanewsky, D.S. Synthesis and evaluation of arylaminoethyl amides as noncovalent inhibitors of cathepsin S. Part 3: heterocyclic P3 (2006), Bioorg. Med. Chem. Lett., 16, 1975-1980.
[Tully 2006c] Tully, D.C.; Liu, H.; Chatterjee, A.K.; Alper, P.B.; Epple, R.; Williams, J.A.; Roberts, M.J.; Woodmansee, D.H.; Masick, B.T.; Tumanut, C.; Li, J.; Spraggon, G.; Hornsby, M.; Chang, J.; Tuntland, T.; Hollenbeck, T.; Gordon, P.; Harris, J.L.; Karanewsky, D.S. Synthesis and SAR of arylaminoethyl amides as noncovalent inhibitors of cathepsin S: P3 cyclic ethers (2006), Bioorg. Med. Chem. Lett., 16, 5112-5117.
[Bekkali 2007] Bekkali, Y.; Thomson, D.S.; Betageri, R.; Emmanuel, M.J.; Hao, M.H.; Hickey, E.; Liu, W.; Patel, U.; Ward, Y.D.; Young, E.R.; Nelson, R.; Kukulka, A.; Brown, M.L.; Crane, K.; White, D.; Freeman, D.M.; Labadia, M.E.; Wildeson, J.; Spero, D.M. Identification of a novel class of succinyl-nitrile-based cathepsin S inhibitors (2007), Bioorg. Med. Chem. Lett., 17, 2465-2469.
[Chatterjee 2007] Chatterjee, A.K.; Liu, H.; Tully, D.C.; Guo, J.; Epple, R.; Russo, R.; Williams, J.; Roberts, M.; Tuntland, T.; Chang, J.; Gordon, P.; Hollenbeck, T.; Tumanut, C.; Li, J.; Harris, J.L. Synthesis and SAR of succinamide peptidomimetic inhibitors of cathepsin S (2007), Bioorg. Med. Chem. Lett., 17, 2899-2903.
[Gauthier 2007] Gauthier, J.Y.; Black, W.C.; Courchesne, I.; Cromlish, W.; Desmarais, S.; Houle, R.; Lamontagne, S.; Li, C.S.; Masse, F.; McKay, D.J.; Ouellet, M.; Robichaud, J.; Truchon, J.F.; Truong, V.L.; Wang, Q.; Percival, M.D. The identification of potent, selective, and bioavailable cathepsin S inhibitors (2007), Bioorg. Med. Chem. Lett., 17, 4929-4933.
[Irie 2008a] Irie, O.; Ehara, T.; Iwasaki, A.; Yokokawa, F.; Sakaki, J.; Hirao, H.; Kanazawa, T.; Teno, N.; Horiuchi, M.; Umemura, I.; Gunji, H.; Masuya, K.; Hitomi, Y.; Iwasaki, G.; Nonomura, K.; Tanabe, K.; Fukaya, H.; Kosaka, T.; Snell, C.R.; Hallett, A. Discovery of selective and nonpeptidic cathepsin S inhibitors (2008), Bioorg. Med. Chem. Lett., 18, 3959-3962.
[Ayesa 2009] Ayesa, S.; Lindquist, C.; Agback, T.; Benkestock, K.; Classon, B.; Henderson, I.; Hewitt, E.; Jansson, K.; Kallin, A.; Sheppard, D.; Samuelsson, B. Solid-phase parallel synthesis and SAR of 4-amidofuran-3-one inhibitors of cathepsin S: effect of sulfonamides P3 substituents on potency and selectivity (2009), Bioorg. Med. Chem., 17, 1307-1324.
[Markt 2008] Markt, P.; McGoohan, C.; Walker, B.; Kirchmair, J.; Feldmann, C.; De Martino, G.; Spitzer, G.; Distinto, S.; Schuster, D.; Wolber, G.; Laggner, C.; Langer, T. Discovery of novel cathepsin S inhibitors by pharmacophore-based virtual high-throughput screening (2008), J. Chem. Inf. Model., 48, 1693-1705.
[Ameriks 2009a] Ameriks, M.K.; Axe, F.U.; Bembenek, S.D.; Edwards, J.P.; Gu, Y.; Karlsson, L.; Randal, M.; Sun, S.; Thurmond, R.L.; Zhu, J. Pyrazole-based cathepsin S inhibitors with arylalkynes as P1 binding elements (2009), Bioorg. Med. Chem. Lett., 19, 6131-6134.
[Ameriks 2009b] Ameriks, M.K.; Cai, H.; Edwards, J.P.; Gebauer, D.; Gleason, E.; Gu, Y.; Karlsson, L.; Nguyen, S.; Sun, S.; Thurmond, R.L.; Zhu, J. Pyrazole-based arylalkyne cathepsin S inhibitors. Part II: optimization of cellular potency (2009), Bioorg. Med. Chem. Lett., 19, 6135-6139.
[Lee-Dutra 2010] Lee-Dutra, A.; Wiener, D.K.; Arienti, K.L.; Liu, J.; Mani, N.; Ameriks, M.K.; Axe, F.U.; Gebauer, D.; Desai, P.J.; Nguyen, S.; Randal, M.; Thurmond, R.L.; Sun, S.; Karlsson, L.; Edwards, J.P.; Jones, T.K.; Grice, C.A. Discovery and SAR of novel pyrazole-based thioethers as cathepsin S inhibitors: part 1 (2010), Bioorg. Med. Chem. Lett., 20, 2370-2374.
[Wiener 2010a] Wiener, J.J.; Wickboldt, A.T.; Wiener, D.K.; Lee-Dutra, A.; Edwards, J.P.; Karlsson, L.; Nguyen, S.; Sun, S.; Jones, T.K.; Grice, C.A. Discovery and SAR of novel pyrazole-based thioethers as cathepsin S inhibitors. Part 2: Modification of P3, P4, and P5 regions (2010), Bioorg. Med. Chem. Lett., 20, 2375-2378.
[Li 2009] Li, J.; Petrassi, H.; Tumanut, C.; Masick, B.; Trussell, C.; Harris, J. Substrate optimization for monitoring cathepsin C activity in live cells (2009), Bioorg. Med. Chem., 17, 1064-1070.
[Wiener 2010c] Wiener, J.J.; Sun, S.; Thurmond, R.L. Recent advances in the design of cathepsin S inhibitors (2010), Curr. Top. Med. Chem., 10, 717-732.
[Kim. M.; Jeon. J.; Song. J.; Suh. K.H.; Kim. Y.H.; Min. K.H.; Lee. K.O. 2013] Kim. M.; Jeon. J.; Song. J.; Suh. K.H.; Kim. Y.H.; Min. K.H.; Lee. K.O. Synthesis of proline analogues as potent and selective cathepsin S inhibitors (2013), Bioorg. Med. Chem. Lett., 23, 3140-3144.